Urinary metabolic profiling of rat models revealed protective function of scoparone against alcohol induced hepatotoxicity
Urinary metabolic profiling of rat models revealed protective function of scoparone against alcohol induced hepatotoxicity. Aihua Zhang, et al. Sci Rep. 2014;4:6768. PMC4208028, F5

(A). Mass spectrum of full scan and product ion scan of determined biomarkers. (B): Possible fragmentation pathway; (C): Chemical structure of glycocholate.
